formylmethanofuran b (cpd15879) in ModelSEED biochemistry

formula C35H43N6O15, charge -3, mass 787.0

BiGG formmfr_b

Formed in:
- CO2 + H+ + 2 ferredoxin (reduced) 2[4Fe-4S] + methanofuran b <=> H2O + 2 ferredoxin (oxidized) 2[4Fe-4S] + formylmethanofuran b (rxn10521)
Consumed in:
- H+ + formylmethanofuran b + tetrahydrosarcinapterin <=> formyltetrahydrosarcinapterin + methanofuran b (rxn10522)